Organism: Escherichia coli K-12 MG1655
EC: 2.8.3.27
General function: Involved in catalytic activity
Specific function: Specific function unknown

Reactions:
Succinic acid + Propionyl-CoA => Propionic acid + Succinyl-CoA

Metabolites:
Propionic acid; Propionyl-CoA; Succinic acid; Succinyl-CoA

Gene Ontology:
Component: cell part; citrate lyase complex; cytoplasm; intracellular part; macromolecular complex; protein complex
Function: catalytic activity; citrate CoA-transferase activity; CoA-transferase activity; transferase activity; transferase activity, transferring sulfur-containing groups
Process: acetyl-CoA metabolic process; cellular metabolic process; coenzyme metabolic process; cofactor metabolic process; metabolic process

References:
PMID 9278503, PMID 16738553

Protein: Uncharacterized protein ygfH (ygfH, b2920, UniProt P52043)